ARFA1D, ARF GTPase family protein (Arabidopsis thaliana)
========================================================

Lipid-related gene in the LIPID MAPS Proteome Database (LMP009795). Gene ID 843385. UniProt Q9LQC8.

Synonyms: ATARFA1D; F24J13.6; F24J13_6
Alternate names: ARF GTPase family protein
Summary: A member of ARF GTPase family. A thaliana has 21 members of this family, known to be essential for vesicle coating and uncoating and functions in GTP-binding. Gene encoding ADP-ribosylation factor and similar to other ARFs and ARF-like proteins. The gene is shown to play a role in cell division, cell expansion and cellulose production using antisense construct.
Enzyme Regulation: Activated by AGD10. {ECO:0000269 PubMed:16731582}.
Function: GTP-binding protein involved in protein trafficking; may modulate vesicle budding and uncoating within the Golgi apparatus.
Similarity: Belongs to the small GTPase superfamily. Arf family. {ECO:0000305}.
Subcellular Location: Golgi apparatus.
KEGG pathways: Endocytosis
Reactome pathways: COPI Mediated Transport; Clathrin derived vesicle budding; Synthesis of PIPs at the Golgi membrane
GO function: GTP binding (ISS); phospholipase activator activity (TAS)
GO process: positive regulation of catalytic activity (TAS); protein transport (IEA); small GTPase mediated signal transduction (IEA); vesicle-mediated transport (IEA)
GO component: Golgi apparatus (IDA); plasma membrane (IDA); vacuole (IDA)
Domains: P-loop containing nucleoside triphosphate hydrolase; Small GTP-binding protein domain; Small GTPase superfamily, ARF type; Small GTPase superfamily, ARF/SAR type